Organism: Streptococcus suis (strain 98HAH33)

Sub-pathway: L-arginine from L-ornithine and carbamoyl phosphate
Step 2 of 3: Argininosuccinate synthase, gene argG (SSU98_2019), UniProt A4W488, EC 6.3.4.5
  L-citrulline + L-aspartate + ATP = 2-(N(omega)-L-arginino)succinate + AMP + diphosphate + H(+) [RHEA:10932]
  Location: Cytoplasm
  Evidence for the pathway: by sequence model
Step 3 of 3: Argininosuccinate lyase, gene argH (SSU98_2018), UniProt A4W487, EC 4.3.2.1
  2-(N(omega)-L-arginino)succinate = fumarate + L-arginine [RHEA:24020]
  Location: Cytoplasm
  Evidence for the pathway: by sequence model

Pathway: L-arginine biosynthesis (amino-acid biosynthesis) in Streptococcus suis (strain 98HAH33).
